L-leucine biosynthesis in Herminiimonas arsenicoxydans

Class: Amino-acid biosynthesis

Sub-pathway: L-leucine from 3-methyl-2-oxobutanoate
Step 2 of 4: 3-isopropylmalate dehydratase large subunit, gene leuC (HEAR1215), UniProt A4G4F5, EC 4.2.1.33
  (2R,3S)-3-isopropylmalate = (2S)-2-isopropylmalate [RHEA:32287]
  Cofactors: [4Fe-4S] cluster
  Function: Catalyzes the isomerization between 2-isopropylmalate and 3-isopropylmalate, via the formation of 2-isopropylmaleate.
  Evidence for the pathway: by sequence model
